Hippo signaling core components, WWC2 variant (Human).
GO-CAM causal activity model. Organism: Homo sapiens.
Gene products: LATS1, LATS2, MOB1A, MOB1B, SAV1, STK3, STK4, TEAD1, TEAD2, TEAD3, TEAD4, WWC2, WWTR1, YAP1

Steps, upstream to downstream:
1. signaling adaptor activity, enabled by WWC2 [PMID 35429439]
   input: SAV1 [PMID 35429439]; LATS1 [PMID 35429439]; LATS2 [PMID 35429439]
   occurs in: cytoplasm [PMID 35429439]
   part of: hippo signaling [PMID 35429439]
   provides input for step 4 (STK3 protein serine/threonine kinase activity) [PMID 35429439]; step 3 (STK4 protein serine/threonine kinase activity) [PMID 35429439]
2. protein serine/threonine kinase activator activity, enabled by SAV1 [PMID 35429439]
   input: STK3 [PMID 35429439]; STK4 [PMID 35429439]
   occurs in: cytoplasm [PMID 35429439]
   part of: hippo signaling [PMID 35429439]
   directly positively regulates (+) step 4 (STK3 protein serine/threonine kinase activity) [PMID 35429439]; step 3 (STK4 protein serine/threonine kinase activity) [PMID 35429439]
3. protein serine/threonine kinase activity, enabled by STK4 [PMID 35429439]
   input: LATS1 [PMID 35429439]; LATS2 [PMID 35429439]
   occurs in: cytoplasm [PMID 35429439]
   part of: hippo signaling [PMID 35429439]
   directly positively regulates (+) step 8 (LATS1 protein serine/threonine kinase activity) [PMID 35429439]; step 7 (LATS2 protein serine/threonine kinase activity) [PMID 35429439]; step 6 (MOB1B protein serine/threonine kinase activator activity) [PMID 35429439]; step 5 (MOB1A protein serine/threonine kinase activator activity) [PMID 35429439]
4. protein serine/threonine kinase activity, enabled by STK3 [PMID 15688006]
   input: LATS1 [PMID 15688006]; LATS2 [PMID 35429439]
   occurs in: cytoplasm [PMID 35429439]
   part of: hippo signaling [PMID 15688006]
   directly positively regulates (+) step 8 (LATS1 protein serine/threonine kinase activity) [PMID 15688006]; step 7 (LATS2 protein serine/threonine kinase activity) [PMID 15688006]; step 6 (MOB1B protein serine/threonine kinase activator activity) [PMID 15688006]; step 5 (MOB1A protein serine/threonine kinase activator activity) [PMID 15688006]
5. protein serine/threonine kinase activator activity, enabled by MOB1A [PMID 18328708]
   input: LATS1 [PMID 18328708]; LATS2 [PMID 18328708]
   occurs in: cytoplasm [PMID 18328708]
   part of: hippo signaling [PMID 18328708]
   directly positively regulates (+) step 8 (LATS1 protein serine/threonine kinase activity) [PMID 18328708]; step 7 (LATS2 protein serine/threonine kinase activity) [PMID 18328708]
6. protein serine/threonine kinase activator activity, enabled by MOB1B [PMID 18328708]
   input: LATS1 [PMID 18328708]; LATS2 [PMID 18328708]
   occurs in: cytoplasm [PMID 18328708]
   part of: hippo signaling [PMID 18328708]
   directly positively regulates (+) step 8 (LATS1 protein serine/threonine kinase activity) [PMID 18328708]; step 7 (LATS2 protein serine/threonine kinase activity) [PMID 18328708]
7. protein serine/threonine kinase activity, enabled by LATS2 [PMID 35429439]
   input: WWTR1 [PMID 35429439]; YAP1 [PMID 35429439]
   occurs in: cytoplasm [PMID 35429439]
   part of: hippo signaling [PMID 35429439]
   directly negatively regulates (-) step 10 (YAP1 transcription coregulator activity) [PMID 35429439]; step 9 (WWTR1 transcription coregulator activity) [PMID 35429439]
8. protein serine/threonine kinase activity, enabled by LATS1 [PMID 35429439]
   input: YAP1 [PMID 35429439]; WWTR1 [PMID 35429439]
   occurs in: cytoplasm [PMID 35429439]
   part of: hippo signaling [PMID 35429439]
   directly negatively regulates (-) step 10 (YAP1 transcription coregulator activity) [PMID 35429439]; step 9 (WWTR1 transcription coregulator activity) [PMID 35429439]
9. transcription coregulator activity, enabled by WWTR1 [PMID 19010321]
   occurs in: nucleus [PMID 19010321]
   part of: hippo signaling [PMID 35429439]
10. transcription coregulator activity, enabled by YAP1 [PMID 18158288]
   input: TEAD1 [PMID 18579750]; TEAD2 [PMID 18579750]; TEAD3 [PMID 18579750]; TEAD4 [PMID 18579750]
   occurs in: nucleus [PMID 35429439]
   part of: hippo signaling [PMID 35429439]